(Gal)2 (GalNAc)1 (GlcNAc)2 (LFuc)1 (Neu5Ac)1
KEGG glycan G05133

[Properties]
  Mass: 1389.3
  Composition: (Gal)2 (GalNAc)1 (GlcNAc)2 (LFuc)1 (Neu5Ac)1

[Cross-references]
  CCSD
  GlyTouCan: G16768QV
  JCGGDB: JCGG-STR011443
